Organism: Corynebacterium amycolatum SK46
Source: RegPrecise 3
Regulator type: Transcription factor
Regulation mode: repressor
Size: 3 genes in 3 operons
Method: comparative genomics reconstruction; positions are relative to the first gene's start codon

Regulated operons:
- poxB. Site: ATGTTGACGTAGCGACTA at -38 (score 4.3). Genes: poxB (CORAM0001_0264): Pyruvate oxidase (EC 1.2.2.2).
- cg1322. Sites: TTGTTGACACATCACCAC at -118 (score 5.5); TTGTTGACACGTCAACAC at -89 (score 5.8). Genes: cg1322 (CORAM0001_1635): Predicted polyisoprenoid-binding protein.
- yqjG. Site: TTGGTGGCATGACAACAA at 4 (score 5.2). Genes: yqjG (CORAM0001_1019): Glutathione S-transferase domain protein.

Regulon: RosR regulon
Biological process: Peroxide stress response
Effector: Hydrogen peroxide; Manganese ion, (Mn2+); Iron ion, (Fe2+)
Regulator family: MarR
Regulator locus tag: CORAM0001_0627
Regulog: RosR - Corynebacteriaceae
